Foxi1 (MGI:MGI:1096329)
Organism: Mus musculus
Type: Gene Ontology causal activity model

Annotated activities:
- Foxi1 acts causally upstream of or within inner ear morphogenesis [PMID 12642503]
- Foxi1 acts causally upstream of or within positive regulation of transcription by RNA polymerase II [PMID 7958446]
- Foxi1 has transcription cis-regulatory region binding [PMID 7958446]